Organism: Homo sapiens

Steps (the source gives no order):

(1) CsgA binds the fibronectin matrix
E.coli curlin subunit CsgA binds to fibronectin. Curli consist of proteinaceous adhesive filaments that form a coil-like structure on the surface of E.coli, necessary for biofilm formation on host cells and fomites (Olsén et al., 1993; Dorel et al., 1999; Cegelski et al., 2009; reviewed by Laverty et al., 2014).
Inputs: Fibronectin matrix [extracellular region] + csgA [cell outer membrane]
Outputs: CsgA:fibronectin matrix [extracellular region]
Where:
  CsgA:fibronectin matrix = complex of Fibronectin matrix, csgA
Evidence (PubMed): 25438014, 8459772, 10483736, 19915538

(2) SfaS binds the laminin matrix
S fimbriae on pathogenic E. coli bind the terminal alpha-sialic acid-2-3-beta-Gal group on laminin (laminin network) through the SfaS adhesin (Virkola et al. 1993).
Inputs: SfaS [cell outer membrane] + Laminin network [extracellular region]
Outputs: SfaS:Laminin network [extracellular region]
Where:
  SfaS:Laminin network = complex of SfaS, Laminin network
Evidence (PubMed): 8104897

(3) FimH binds D-mannose moiety on host cell
FimH, as part of type I pili in pathogenic E.coli strains, binds terminally located D-mannose moieties on cell-bound glycoproteins like EPCAM or uroplakin 1a (UPK1A) (Wu et al. 1996, Zhou et al. 2001). This enables pathogenic E.coli to bind to a range of cells including erythrocytes, epithelial cells, granulocytes, macrophages and mast cells (Krogfelt et al., 1990; Connell et al., 1996; Sauer et al., 2016). D-Mannose supplementation has been shown to improve urinary tract infection (UTI) symptoms, presumably by overwhelming the binding capacity of FimH (reviewed e.g. in De Nunzio et al., 2021).
Inputs: D-mannose bearing glycoproteins [plasma membrane] + FimH [cell outer membrane]
Outputs: FimH:D-mannose bearing glycoproteins [plasma membrane]
Inhibited by: D-mannose [extracellular region]
Where:
  D-mannose bearing glycoproteins = any of EPCAM, UPK1A
  FimH:D-mannose bearing glycoproteins = complex of D-mannose bearing glycoproteins, FimH
Evidence (PubMed): 8790416, 8790381, 1971261, 11739641, 33915821, 26948702

(4) SfaS binds the fibronectin matrix
S fimbriae on pathogenic E. coli bind the terminal alpha-sialic acid-2-3-beta-Gal group on fibronectin (fibronectin matrix) through the SfaS adhesin (Sarén et al. 1999).
Inputs: Fibronectin matrix [extracellular region] + SfaS [cell outer membrane]
Outputs: Sfas:Fibronectin matrix [extracellular region]
Where:
  Sfas:Fibronectin matrix = complex of Fibronectin matrix, SfaS
Evidence (PubMed): 10225941

(5) DraE binds Collagen IV
The Dr family of adhesins of E. coli are associated with urinary tract infections and diarrhea. The Dr haemagglutinin DraE specifically binds to type IV collagens (Collagen IV) on colonic, bronchial and urinary tract tissue (Nowicki et al.1988, Carnoy & Moseley 1997).
Inputs: DraE [cell outer membrane] + Collagen IV [extracellular region]
Outputs: DraE:Collagen IV [extracellular region]
Where:
  Collagen IV = any of Collagen type IV alpha1.alpha1.alpha2 network, Collagen type IV alpha1.alpha2.alpha5.alpha6 network, Collagen type IV alpha3.alpha4.alpha5 network
  DraE:Collagen IV = complex of DraE, Collagen IV
Evidence (PubMed): 9044270, 3052090

(6) MrkD binds Collagen V
Klebsiella type-3 pili have hemagglutinating activity. The adhesin MrkD in these pili binds to type-V collagen (Collagen V) on tubular basement membranes, the Bowman's capsule, arterial walls and interstitial connective tissue (Gerlach et al. 1989, Tarkkanen et al. 1990).
Inputs: MrkD [cell outer membrane] + Collagen V [extracellular region]
Outputs: MrkD:Collagen V [extracellular region]
Where:
  MrkD:Collagen V = complex of MrkD, Collagen V
Evidence (PubMed): 2563996, 1980713

(7) PapG binds diGal
Uropathogenic E. coli specifically have P pili that carry the adhesin PapG, which binds to uroepithelial cells via their Gal-alpha(1-4)-Gal moiety (diGal) (Lund et al. 1987, Hoschützky et al. 1989; reviewed in Laverty et al., 2014). P pili also support biofilm formation on material surfaces (Cormio et al., 1996).
Inputs: PapG (papGI) [cell outer membrane] + diGal:glycolipid [plasma membrane]
Outputs: PapG:diGal:glycolipid [plasma membrane]
Where:
  diGal:glycolipid = complex of glycolipid, diGal
  diGal = alpha-D-Galp-(1->4)-D-Galp group
  PapG:diGal:glycolipid = complex of PapG (papGI), diGal:glycolipid
Evidence (PubMed): 25438014, 8727860, 2886993, 2562836

Participating genes (2): EPCAM, UPK1A
Escherichia coli K-12 genes: csgA, fimH
Escherichia coli 536 genes: sfaS
Escherichia coli genes: draE, papGI
Klebsiella pneumoniae genes: mrkD

These steps make up the pathway: Attachment of bacteria to epithelial cells
Reactome R-HSA-9638630; GO: adhesion of symbiont to host (GO:0044406)

Parent pathway: Biofilm formation

Physical removal of bacteria from the epithelium is an effective strategy used by the host. It is countered by colonizing bacteria using adhesins that reside on their surface or on pili. Adhesins are the main virulence factors of pathogenic enterobacteria that cause intestinal, bronchial, and urogenital infections (Livrelli et al. 1996, Chahales & Thanassi 2015).
Evidence (PubMed): 36949030, 26542038, 8818891